isoleucine degradation

Organism: Mus musculus
Source: MouseCyc (gene list; steps from MetaCyc)

Identifier: PWY3DJ-0

Genes (16): Bcat1, Bcat2, Bckdha, Bckdhb, Dbt, Acadsb, Echs1, Ehhadh, Hadha, Hsd17b10, Acat1, Acat2, Pccb, Pcca, Mcee, Mmut
